tRNA-wybutosine biosynthesis

Organism: Plasmodium falciparum 3D7
Source: Malaria Parasite Metabolic Pathways (MPMP)

Roles in the map and the genes that fill them:
- tRNA (guanine37-N1)-methyltransferaseTrm5 (EC 2.1.1.228): PF3D7_0914300 (met-10+ like protein, putative); PF3D7_1246500 (methyltransferase, putative)
- tRNA 4-demethylwyosine synthase TyW1 (EC 4.1.3.44): PF3D7_0524900 (S-adenosyl-l-methionine-dependent trna 4-demethylwyosine synthase, putative)
- tRNA wybutosine-synthesizing proteinTYW2 (EC 2.5.1.114): PF3D7_1018600 (trna wybutosine-synthesizing protein, putative)
- tRNA wybutosine-synthesizing proteinTYW3 (EC 2.1.1.282): PF3D7_1018600 (trna wybutosine-synthesizing protein, putative)
- tRNA wybutosine-synthesizing proteinTYW4 (EC 2.3.1.231): PF3D7_1439700 (leucine carboxyl methyltransferase, putative)

Category: Genetic Information Processing > Transcription - RNA modification and degradation
